EC 3.5.1.11: penicillin amidase (BRENDA) (part 2 of 7)
Reaction: penicillin + H2O = a carboxylate + 6-aminopenicillanate

Ignatova, Z.; Taruttis, S.; Kasche, V. Role of the intracellular proteolysis in the production of the periplasmic penicillin amidase in Escherichia coli (2000), Biotechnol. Lett., 22, 1727-1732.
Organisms: Escherichia coli
Protein: ATCC 11105
Natural substrates and products: intracellular proteolysis in the cytoplasm is one of the important steps that limit the yield of active penicillin amidase from the translational product pre-pro-peniciliin amidase. Glucose and temperature are important parameters, determining the degradation rate of the proteolytically sensitive pre-pro-penicillin amidase
Localisation: periplasm
Post-translational modification: proteolytic modification (intracellular proteolysis in the cytoplasm is one of the important steps that limit the yield of active penicillin amidase from the translational product pre-pro-peniciliin amidase. Glucose and temperature are important parameters, determining the degradation rate of the proteolytically sensitive pre-pro-penicillin amidase)

Ignatova, Z.; Enfors, S.O.; Hobbie, M.; Taruttis, S.; Vogt, C.; Kasche, V. The relative importance of intracellular proteolysis and transport on the yield of the periplasmic enzyme penicillin amidase in Escherichia coli (2000), Enzyme Microb. Technol., 26, 165-170.
Organisms: Escherichia coli
Localisation: periplasm
Post-translational modification: proteolytic modification (maturation to the of the pro-enzyme occurs during transport through the cytoplasmic membrane or rapidly after its entrance in the periplasm. The pre-pro-enzyme has a MW of 97000 Da, the pro-enzyme a MW of 92000 Da and the B-chain of the penicillin amidase has a MW of 63000 Da)

Kasche, V.; Galunsky, B.; Ignatova, Z. Fragments of pro-peptide activate mature penicillin amidase of Alcaligenes faecalis (2003), Eur. J. Biochem., 270, 4721-4728.
Organisms: Alcaligenes faecalis
Substrates and products: benzylpenicillin + H2O -> phenylacetic acid + 6-aminopenicillanate
Metals and ions: Ca2+ (catalytically active enzyme contains one tightly bound Ca2+)
Activators (+): addition of chemically synthesized fragments of the pro-peptide to purified mature enzyme increases its specific activity up to 2.3fold
KM: 0.0065 mM for benzylpenicillin (pH 7.5, 25°C, mutant enzyme T206G/S213G/T219G); 0.007 mM for benzylpenicillin (pH 7.5, 25°C, mutant enzyme T206G//S213G); 0.008 mM for benzylpenicillin (pH 7.5, 25°C, mutant enzyme T206G and wild-type enzyme)
kcat: 80 s-1 for benzylpenicillin (pH 7.5, 25°C, wild-type enzyme); 120 s-1 for benzylpenicillin (pH 7.5, 25°C, mutant enzyme T206G); 140 s-1 for benzylpenicillin (pH 7.5, 25°C, mutant enzyme T206G//S213G); 190 s-1 for benzylpenicillin (pH 7.5, 25°C, mutant enzyme T206G/S213G/T219G)
Post-translational modification: proteolytic modification (the enzyme is maturated in vivo from an inactive precursor into the catalytically active enzyme, via a complex post-translational autocatalytic processing with a multi-step excision of a small internal pro-peptide)
Variants: T206G (specific activity of the mutant enzyme is 60% higher compared to the wild-type enzyme, pI is 5.5); T206G/G213G (mutant enzyme with 1.9fold increased specific activity compared to completely processed wild-type enzyme, mutation stabilizes the precursor form, pI value is 5.6); T206G/S213G/T219G (mutant enzyme with 2.3fold increased specific activity compared to completely processed wild-type enzyme); T206P (mutant undergoes normal proteolytic processing leading to a completely processed enzyme with pI 5.3)
pI: 5.3 (wild-type enzyme and pro-peptide mutant T206P, isoelectric focusing); 5.5 (pro-peptide mutant enzymes T206G and T206G/S213G/T219G, isoelectric focusing); 5.6-5.9 (pro-peptide mutant enzyme T206G/S213G, isoelectric focusing)
Purification: wild-type enzyme and pro-peptide mutants T206G, T206P, T206G/G213G and T206G/S213G/T219G

Hewitt, L.; Kasche, V.; Lummer, K.; Lewis, R.J.; Murshudov, G.N.; Verma, C.S.; Dodson, G.G.; Wilson, K.S. Structure of a slow processing precursor penicillin acylase from Escherichia coli reveals the linker peptide blocking the active-site cleft (2000), J. Mol. Biol., 302, 887-898.
Organisms: Escherichia coli
Localisation: periplasm (the enzyme is a periplasmic protein, cytoplasmically expressed as a precursor polypeptide comprising a signal sequence, the A and B chains of the mature enzyme, 209 and 557 residues respectively, joined by a spacer peptide of 54 amino acid residues. The wild-type AB heterodimer is produced by proteolytic removal of this spacer in the periplasm)
Post-translational modification: proteolytic modification (the enzyme is a periplasmic protein, cytoplasmically expressed as a precursor polypeptide comprising a signal sequence, the A and B chains of the mature enzyme, 209 and 557 residues respectively, joined by a spacer peptide of 54 amino acid residues. The wild-type AB heterodimer is produced by proteolytic removal of this spacer in the periplasm. The first step in processing is believed to be autocatalytic hydrolysis of the peptide bond between the C-terminal residue of the spacer and the active-site serine residue at the N-terminus of the B chain. The crystal structure of a slowly processing mutant enzyme reveals that the spacer peptide blocks the entrance to the active site cleft consistent with an autocatalytic mechanism of maturation. For the slowly processed T263G mutant the crystal structure demonstrates a primary cleavage site between Tyr260 and Pro261. This must be followed by a cleavage between Gly263 and Ser264)
Crystal structure: hanging-drop vapour diffusion at 18°C, crystal structure of a slowly processing precursor mutant T263G

Galunsky, B.; Lummer, K.; Kasche, V. Comparative study of substrate- and stereospecificity of penicillin G amidases from different sources and hybrid isoenzymes (2000), Monatsh. Chem., 131, 623-632.
Organisms: Alcaligenes faecalis, Escherichia coli, Kluyvera cryocrescens, Rhizobium viscosum
Substrates and products: (R) -2-(4-hydroxyphenyl)glycine amide + H2O -> (R) -2-(4-hydroxyphenyl)glycine + hydroxylamine [Escherichia coli]; (R)-2-phenylglycine amide + H2O -> (R)-2-phenylglycine + hydroxylamine [Alcaligenes faecalis, Escherichia coli, Rhizobium viscosum, Kluyvera cryocrescens]; (R)-2-phenylglycine methyl ester + H2O -> (R)-2-phenylglycine + methanol [Alcaligenes faecalis, Escherichia coli, Rhizobium viscosum, Kluyvera cryocrescens]; 2-nitro-5-[(phenylacetyl)amino]benzoic acid + H2O -> phenylacetic acid + 5-amino-2-nitrobenzoic acid [Alcaligenes faecalis, Escherichia coli, Rhizobium viscosum, Kluyvera cryocrescens]; 5-[[(2R)-2-amino-2-phenylethanoyl]amino]-2-nitrobenzoic acid + H2O -> 5-amino-2-nitrobenzoic acid + (R)-2-phenylglycine [Escherichia coli]; ampicillin + H2O -> (R)-2-phenylglycine + 6-aminopenicillanic acid [Escherichia coli]; N-(phenylacetyl)glycine + H2O -> phenylacetic acid + glycine [Escherichia coli]; N-phenylacetyl-Asp + H2O -> phenylacetic acid + Asp [Escherichia coli]; N-phenylacetyl-Asp-Phe methyl ester + H2O -> phenylacetic acid + Asp-Phe methyl ester [Escherichia coli]; N-phenylacetyl-Glu + H2O -> phenylacetic acid + Glu [Escherichia coli]; N-phenylacetyl-Leu + H2O -> phenylacetic acid + Leu [Escherichia coli]; N-phenylacetyl-Phe + H2O -> phenylacetic acid + Phe [Escherichia coli]; N2-phenylacetyl-2'-deoxyguanosine + H2O -> phenylacetic acid + 2'-deoxyguanosine [Escherichia coli]; N6-phenylacetyl-2'-deoxyadenosine + H2O -> phenylacetic acid + 2'-deoxyadenosine [Escherichia coli]; penicillin G + H2O -> 6-aminopenicillanic acid + phenylacetic acid [Alcaligenes faecalis, Escherichia coli, Rhizobium viscosum, Kluyvera cryocrescens]
kcat: 1.2 s-1 for (R) -2-(4-hydroxyphenyl)glycine amide [Escherichia coli]; 12000 s-1 for N-phenylacetyl-Glu [Escherichia coli]
pI: 6.7 [Escherichia coli]
Cloning: production of penicillin amidase hybrid I and hybrid II in Escherichia coli. Hybrid A contains A-chain from K. citrophila and B-chain from Escherichia coli. Hybrid II contains A-chain from Escherichia coli and B-chain from Kluyvera citrophila [Escherichia coli]; production of penicillin amidase hybrid I and hybrid II in Escherichia coli. Hybrid A contains A-chain from Kluyvera citrophila and B-chain from Escherichia coli. Hybrid II contains A-chain from Escherichia coli and B-chain from Kluyvera citrophila [Kluyvera cryocrescens]
Names used: PA [Alcaligenes faecalis, Escherichia coli, Rhizobium viscosum, Kluyvera cryocrescens]

Tramper, J. Chemical versus biochemical conversion: when and how to use biocatalysts (1996), Biotechnol. Bioeng., 52, 290-295.
Organisms: Escherichia coli
Substrates and products: penicillin-G + H2O -> 6-aminopenicillanic acid + phenylacetic acid
pH optimum: 8
Temperature range: 30-35 °C
Application: synthesis (production of 6-aminopenicillanic acid, which is an intermediate for the manufacture of semi-synthetic penicillins)

Hernandez-Justiz, O.; Fernandez-Lafuente, R.; Terrini, M.; Guisan, J.M. Use of aqueous two-phase systems for in situ extraction of water soluble antibiotics during their synthesis by enzymes immobilized on porous supports (1998), Biotechnol. Bioeng., 59, 73-79.
Organisms: Escherichia coli
Substrates and products: hydroxyphenylglycineamide + 7-aminodeacetoxycephalosporanic acid -> cefadroxil + NH3; phenylglycineamide + 7-aminodeacetoxycephalosporanic acid -> cefaclor + NH3; phenylglycinemethylester + 7-aminodeacetoxymethyl-3-chlorocephalosporanic acid -> cephalexin + methanol
Application: synthesis (production of cefadroxil, cephalexin and cefaclor, which are beta-lactam antibiotics)

Zaks, A.; Dodds, D.R. Application of biocatalysts and biotransformation to the synthesis of pharmaceuticals (1997), Drug Discov. Today, 2, 513-531.
Organisms: Priestia megaterium
Substrates and products: [(2R,3S),(2S,3R)]-cis-3-amino-azetidinone + phenoxy-acetic acid methyl ester -> (2R,3S)-beta-lactam intermediate + methanol
pH optimum: 6
Temperature optimum: 28 °C
Application: synthesis (production of (2R,3S)-beta-lactam intermediate)

Chandra, P.M.; Brannigan, J.A.; Prabhune, A.; Pundle, A.; Turkenburg, J.P.; Dodson, G.G.; Suresh, C.G. Cloning, preparation and preliminary crystallographic studies of penicillin V acylase autoproteolytic processing mutants (2005), Acta Crystallogr. Sect. F, F61, 124-127.
Organisms: Lysinibacillus sphaericus
Post-translational modification: proteolytic modification (N-terminal processing)
Variants: C1A (no catalytic activity, precursor form pre-C1S is not processed); C1S (no catalytic activity, precursor form pre-C1S is not processed); N175A (no catalytic activity, about 50% of precursor form pre-N175A is processed)
Crystal structure: mature inactive mutants C1S, C1A, N175D and their precursor forms

Rathinaswamy, P.; Pundle, A.V.; Prabhune, A.A.; SivaRaman, H.; Brannigan, J.A.; Dodson, G.G.; Suresh, C.G. Cloning, purification, crystallization and preliminary structural studies of penicillin V acylase from Bacillus subtilis (2005), Acta Crystallogr. Sect. F, F61, 680-683.
Organisms: Bacillus subtilis
Protein: expressed in Escherichia coli
Substrates and products: no activity in hydrolysis of conjugated bile salts
Molecular weight: 140000 Da (gel filtration)

Basso, A.; Ebert, C.; Gardossi, L.; Linda, P.; Phuong, T.T.; Zhu, M.; Wessjohann, L. Penicillin G amidase-catalysed hydrolysis of phenylacetic hydrazides on a solid phase: A new route to enzyme-cleavable linkers (2005), Adv. Synth. Catal., 347, 963-966.
Organisms: Escherichia coli
Protein: commercial preparation, penicillin G amidase, Fluka
Substrates and products: phenylacetamide + H2O -> phenylacetate + NH3; phenylacetic hydrazide + H2O -> phenylacetate + hydrazine
Inhibitors (-): no product inhibition by hydrazine
Application: synthesis (hydrolysis of phenylacetic hydrazide compounds syntesized on PEGA1900 and PEGA+ copolymers of acrylamide and ethylene glycol by enzyme diffusing into the polymer. Use in specific cleavage of linkers)

Abian, O.; Grazu, V.; Hermoso, J.; Gonzalez, R.; Garcia, J.L.; Fernandez-Lafuente, R.; Guisan, J.M. Stabilization of penicillin G acylase from Escherichia coli: site-directed mutagenesis of the protein surface to increase multipoint covalent attachment (2004), Appl. Environ. Microbiol., 70, 1249-1251.
Organisms: Escherichia coli
Variants: D13K (mutation in beta-subunit, no change in enzyme stability or kinetic properties, but improved stability after immobilization on glyoxyl-agarose); E272K (mutation in beta-subunit, no change in enzyme stability or kinetic properties, but improved stability after immobilization on glyoxyl-agarose); R276K (mutation in beta-subunit, no change in enzyme stability or kinetic properties, but improved stability after immobilization on glyoxyl-agarose)

Cai, G.; Zhu, S.; Yang, S.; Zhao, G.; Jiang, W. Cloning, overexpression, and characterization of a novel thermostable penicillin G acylase from Achromobacter xylosoxidans: probing the molecular basis for its high thermostability (2004), Appl. Environ. Microbiol., 70, 2764-2770.
Organisms: Achromobacter xylosoxidans
Protein: Q83YY8
Substrates and products: 6-nitro-3-[(phenylacetyl)amino]benzoic acid + H2O -> 3-amino-6-nitrobenzoic acid + phenylacetic acid; penicillin G + H2O -> 6-aminopenicillanate + phenylacetic acid
Inhibitors (-): phenylmethylsulfonyl fluoride (strong)
KM: 0.0089 mM for penicillin G (pH 8.0, 37°C); 0.027 mM for 6-nitro-3-[(phenylacetyl)amino]benzoic acid (pH 8.0, 37°C)
kcat: 2.1 s-1 for penicillin G (pH 8.0, 37°C); 68.8 s-1 for 6-nitro-3-[(phenylacetyl)amino]benzoic acid (pH 8.0, 37°C); 72.7 s-1 for penicillin G (pH 8.0, 37°C)
Subunits: x * 27000, alpha-subunit, + x * 62400, beta-subunit, SDS-PAGE
Molecular weight: 27000 Da (x * 27000, alpha-subunit, + x * 62400, beta-subunit, SDS-PAGE); 62400 Da (x * 27000, alpha-subunit, + x * 62400, beta-subunit, SDS-PAGE)
pH optimum: 8.5
Temperature optimum: 60 °C
Thermal stability: 55 °C (half-life of inactivation 55 min); 60 °C (half-life of inactivation 8 min)
Names used: PGA650

Scaramozzino, F.; Estruch, I.; Rossolillo, P.; Terreni, M.; Albertini, A.M. Improvement of catalytic properties of Escherichia coli penicillin G acylase immobilized on glyoxyl agarose by addition of a six-amino-acid tag (2005), Appl. Environ. Microbiol., 71, 8937-8940.
Organisms: Escherichia coli
Substrates and products: (R)-mandelic acid methyl ester + H2O -> ?; 6-nitro-3-[(phenylacetyl)amino]benzoic acid + H2O -> 3-amino-6-nitrobenzoic acid + phenylacetic acid; penicillin G + H2O -> 6-aminopenicillanate + phenylacetic acid
Specific activity: 12 µmol/min/mg (substrate (R)-mandelic acid methyl ester, mutant with three lysine residues alternating with three glycines at C-terminus, pH 8.5, 25°C); 12 µmol/min/mg (substrate (R)-mandelic acid methyl ester, wild-type, pH 8.5, 25°C); 12 µmol/min/mg (substrate 6-nitro-3-[(phenylacetyl)amino]benzoic acid, mutant with three lysine residues alternating with three glycines at C-terminus, pH 8.5, 25°C); 16 µmol/min/mg (substrate 6-nitro-3-[(phenylacetyl)amino]benzoic acid, wild-type, pH 8.5, 25°C); 18 µmol/min/mg (substrate penicillin G, mutant with three lysine residues alternating with three glycines at C-terminus, pH 8.5, 25°C); 33 µmol/min/mg (substrate penicillin G, wild-type, pH 8.5, 25°C)
Variants: addition of a tag of three lysine residues alternating with three glycines to C-terminus of enzyme results in improvement of the immobilization efficiency on glyoxyl agarose and the catalytic protperties of immobilized enzyme, but impairs posttranslational steps of overexpressed protein maturation

Oh, B.; Kim, K.; Park, J.; Yoon, J.; Han, D.; Kim, Y. Modifying the substrate specificity of penicillin G acylase to cephalosporin acylase by mutating active-site residues (2004), Biochem. Biophys. Res. Commun., 319, 486-492.
Organisms: Escherichia coli
Substrates and products: glutaryl-7-aminocephalosporanic acid + H2O -> glutarate + 7-aminocephalosporanic acid; penicillin G + H2O -> 6-aminopenicillanic acid + phenylacetic acid
Specific activity: 0.15 µmol/min/mg (substrate glutaryl-7-aminocephalosporanic acid, wild-type, pH 8.0); 666 µmol/min/mg (substrate penicillin G, wild-type, pH 8.0)
Variants: V56R (mutation of beta-subunit, 12% of wild-type activity with substrate penicillin G, 230% of wild-type activity with cephalosporin acylase substrate glutaryl-7-aminocephalosporanic acid); V56R (mutation of beta-subunit, plus F146Y in alpha-subunit, 5% of wild-type activity with substrate penicillin G, 280% of wild-type activity with cephalosporin acylase substrate glutaryl-7-aminocephalosporanic acid); V56R/T32Y (mutation of beta-subunit, plus F146Y in alpha-subunit, 2.3% of wild-type activity with substrate penicillin G, 460% of wild-type activity with cephalosporin acylase substrate glutaryl-7-aminocephalosporanic acid); V56R/T32Y/I177Y (mutation of beta-subunit, plus F146Y in alpha-subunit, 1.8% of wild-type activity with substrate penicillin G, 490% of wild-type activity with cephalosporin acylase substrate glutaryl-7-aminocephalosporanic acid); V56R/T32Y/I177Y/P49Q (mutation of beta-subunit, plus F146Y in alpha-subunit, 1.3% of wild-type activity with substrate penicillin G, 510% of wild-type activity with cephalosporin acylase substrate glutaryl-7-aminocephalosporanic acid); V56R/T32Y/I177Y/P49Q/W154Y (mutation of beta-subunit, plus F146Y in alpha-subunit, 1.2% of wild-type activity with substrate penicillin G, 600% of wild-type activity with cephalosporin acylase substrate glutaryl-7-aminocephalosporanic acid); V56R/T32Y/I177Y/P49Q/W154Y/F24L (mutation of beta-subunit, plus F146Y in alpha-subunit, 0.3% of wild-type activity with substrate penicillin G, 760% of wild-type activity with cephalosporin acylase substrate glutaryl-7-aminocephalosporanic acid)

Guranda, D.T.; Volovik, T.S.; Svedas, V.K. pH Stability of penicillin acylase from Escherichia coli (2004), Biochemistry (Moscow), 69, 1386-1390.
Organisms: Escherichia coli
Substrates and products: 6-nitro-3-[(phenylacetyl)amino]benzoic acid + H2O -> 3-amino-6-nitrobenzoic acid + phenylacetic acid
kcat: 16 s-1 for 6-nitro-3-[(phenylacetyl)amino]benzoic acid (pH 10.0, 25°C, ionic strength 0.12 M); 26 s-1 for 6-nitro-3-[(phenylacetyl)amino]benzoic acid (pH 9.1, 25°C, ionic strength 0.12 M); 27 s-1 for 6-nitro-3-[(phenylacetyl)amino]benzoic acid (pH 8.0, 25°C, ionic strength 0.12 M)
pH stability: study on inactivation kinetics over a wide pH-range at 25°C and 50°C. Enzyme is very stable in neutral solutions and quickly loses its catalytic activity in acidic and alkaline solutions. Inactivation proceeds according to first order reaction kinetics; 8 (half-life at 25°C is 6 days); 9.1 (half-life at 25°C is 9.1 h); 10 (half-life at 25°C is 0.9 h)
Thermal stability: study on inactivation kinetics over a wide pH-range at 25°C and 50°C. At temperatures above 35°C, enzyme undergoes a conformational change accompanied by destruction of salt bridges that maintain the active conformation

Liu, S.L.; Wei, D.Z.; Song, Q.X.; Zhang, Y.W.; Wang, X.D. Effect of organic cosolvent on kinetic resolution of tert-leucine by penicillin G acylase from Kluyvera citrophila (2006), Bioprocess Biosyst. Eng., 28, 285-289.
Organisms: Kluyvera cryocrescens
Substrates and products: N-phenylacetyl-DL-tert-leucine + H2O -> L-tert-leucine + phenylacetate (enantioselective hydrolysis)
Organic solvents: 1,2-ethanediol (2% v/v, 154% of reaction rate in aqueous environment); dimethyl sulfoxide (2% v/v, 138% of reaction rate in aqueous environment); dioxane (2% v/v, 117% of reaction rate in aqueous environment); Glycerol (2% v/v, 179% of reaction rate in aqueous environment); Methanol (2% v/v, 126% of reaction rate in aqueous environment); N,N-dimethylformamide (2% v/v, 136% of reaction rate in aqueous environment)
Application: synthesis (enantioselective hydrolysis of N-phenylacetyl-DL-tert-leucine to yield L-tert-leucine. Rate of enzyme-catalyzed reaction is significantly affected by the presence of 2% organic cosolvent. Initial rate falls with increasing logP of the cosolvent, but for logP values less than -0.24, the rate is faster than that in aqueous medium. Yield of L-tert-leucine is above 95% with the enantiomeric excess of more than 99%)

Masarova, J.; Mislovicova, D.; Mendichi, R.; Svitel, J.; Gemeiner, P.; Danielsson, B. Mannan-penicillin G acylase neoglycoproteins and their potential applications in biotechnology (2004), Biotechnol. Appl. Biochem., 39, 285-291.
Organisms: Escherichia coli
Variants: conjugation of Saccharomyces cerevisiae mannan with enzyme yielding neoglycoproteins containing 42 to 67% saccharides. Significant increase in half-life at 37°C and 50°C of both free enzyme and concanavalin A-linked enzyme

Youshko, M.I.; Moody, H.M.; Bukhanov, A.L.; Boosten, W.H.; Svedas, V.K. Penicillin acylase-catalyzed synthesis of beta-lactam antibiotics in highly condensed aqueous systems: beneficial impact of kinetic substrate supersaturation (2004), Biotechnol. Bioeng., 85, 323-329.
Organisms: Escherichia coli
Substrates and products: amoxicillin + H2O <=> D-4-hydroxyphenylglycine amide + 6-aminopenicillanic acid; ampicillin + H2O <=> (R)-2-phenylglycine + 6-aminopenicillanic acid; cephalexin + H2O <=> D-phenylglycine + 7-aminodesacetoxycephalosporanic acid; D-4-hydroxyphenylglycine amide + 6-aminopenicillanic acid <=> amoxicillin + NH3; D-phenylglycine amide + 6-aminopenicillanic acid <=> ampicillin + NH3; D-phenylglycine amide + 7-aminodesacetoxycephalosporanic acid <=> cephalexin + NH3
Application: synthesis (enzyme-catalyzed synthesis of beta-lactam antibiotics in supersaturated solutions of substrates. Due to nucleophile supersaturation, ratio of synthesis/hydrolysis be be increased up to threefold)

Kumar, R.S.; Suresh, C.G.; Pundle, A.; Prabhune, A. Evidence for the involvement of arginyl residue at the active site of penicillin G acylase from Kluyvera citrophila (2004), Biotechnol. Lett., 26, 1601-1606.
Organisms: Kluyvera cryocrescens
Substrates and products: benzylpenicillin + H2O -> phenylacetic acid + 6-aminopenicillanate; penicillin G + H2O -> 6-aminopenicillanic acid + phenylacetic acid
Inhibitors (-): 2,3-Butanedione (50 mM, 78% loss of activity, benzylpenicillin or phenylacetate protects); Phenylglyoxal (20 mM, 82% loss of activity, benzylpenicillin or phenylacetate protects)
KM: 0.016 mM for benzylpenicillin (pH 7.5, 40°C); 0.061 mM for benzylpenicillin (pH 7.5, 40°C, presence of 50 mM 2,3-butanedione); 0.065 mM for benzylpenicillin (pH 7.5, 40°C, presence of 10 mM phenylglyoxal)
kcat: 21 s-1 for benzylpenicillin (pH 7.5, 40°C, presence of 10 mM phenylglyoxal); 27 s-1 for benzylpenicillin (pH 7.5, 40°C, presence of 50 mM 2,3-butanedione); 63 s-1 for benzylpenicillin (pH 7.5, 40°C)
Specific activity: 18 µmol/min/mg (pH 7.5, 40°C)
Subunits: x * 24000, alpha-subunit, + x * 62000, beta-subunit, SDS-PAGE
Molecular weight: 24000 Da (x * 24000, alpha-subunit, + x * 62000, beta-subunit, SDS-PAGE); 62000 Da (x * 24000, alpha-subunit, + x * 62000, beta-subunit, SDS-PAGE)

Xu, Y.; Hsieh, M.Y.; Narayanan, N.; Anderson, W.A.; Scharer, J.M.; Moo-Young, M.; Chou, C.P. Cytoplasmic overexpression, folding, and processing of penicillin acylase precursor in Escherichia coli (2005), Biotechnol. Prog., 21, 1357-1365.
Organisms: Escherichia coli
Protein: overexpression of enzyme
Post-translational modification: proteolytic modification (posttranslational processing steps may occur both in the periplasmand in the cytoplasm)
Application: synthesis (overexpression of enzyme, intracellular proteolysis can be prevented by coexpression of GroEL/ES. Coexpression of trigger factor facilitates folding of soluble pro-enzymeand improves enzyme maturation. DnaK/J-GrpE have an effect for solubilization and also improve maturation)

Wu, W.B.; Wang, N.; Xu, J.M.; Wu, Q.; Lin, X.F. Penicillin G acylase catalyzed Markovnikov addition of allopurinol to vinyl ester (2005), Chem. Commun. (Camb.), 2005, 2348-2350.
Organisms: Escherichia coli
Substrates and products: allopurinol + vinyl acetate -> 1-(4-oxo-4,5-dihydro-1H-pyrazolo[3,4-d]pyrimidin-1-yl)ethyl acetate (Markovnikov addition, decrease in activity in the order vinyl acetate, vinyl pentanoate, vinyl decanoate); allopurinol + vinyl decanoate -> 1-(4-oxo-4,5-dihydro-1H-pyrazolo[3,4-d]pyrimidin-1-yl)ethyl decanoate (Markovnikov addition, decrease in activity in the order vinyl acetate, vinyl pentanoate, vinyl decanoate); allopurinol + vinyl pentanoate -> 1-(4-oxo-4,5-dihydro-1H-pyrazolo[3,4-d]pyrimidin-1-yl)ethyl pentanoate (Markovnikov addition, decrease in activity in the order vinyl acetate, vinyl pentanoate, vinyl decanoate)
Application: synthesis (Markovnikov addition of allopurinol to vinyl ester by enzyme immobilized on acrylic beads. With vinyl acetate in dimethylsulfoxide, yield is about 60%. Decrease in activity in the order vinyl acetate, vinyl pentanoate, vinyl decanoate. Divinyl dicarboxylate reacts faster than the comparable mono-acid vinyl ester)

Gabor, E.M.; de Vries, E.J.; Janssen, D.B. A novel penicillin acylase from the environmental gene pool with improved synthetic properties (2005), Enzyme Microb. Technol., 36, 182-190.
Organisms: Escherichia coli, uncultured Gammaproteobacteria bacterium
Protein: pac (P06875) [Escherichia coli]; Q6PWR5 (TaxID 86473, growth on D-phenylglycine as sole source of nitrogen) [uncultured Gammaproteobacteria bacterium]
Substrates and products: 4-hydroxyphenylacetamide + 6-aminopenicillanic acid <=> ? [uncultured Gammaproteobacteria bacterium, Escherichia coli]; 6-aminopenicillanate + phenylacetic acid <=> penicillin G + H2O [Escherichia coli]; 6-aminopenicillanate + phenylacetic acid <=> penicillin G + H2O (synthesis of penicillin G by enzyme is significantly better than by Escherichia coli enzyme) [uncultured Gammaproteobacteria bacterium]; 6-nitro-3-[(phenylacetyl)amino]benzoic acid + H2O <=> 3-amino-6-nitrobenzoic acid + phenylacetic acid [uncultured Gammaproteobacteria bacterium, Escherichia coli]; amoxillin + H2O <=> D-4-hydroxyphenylglycine + 6-aminopenicillanic acid [uncultured Gammaproteobacteria bacterium, Escherichia coli]; ampicillin + H2O <=> (R)-2-phenylglycine + 6-aminopenicillanic acid [uncultured Gammaproteobacteria bacterium, Escherichia coli]; cefadroxil + H2O <=> ? [uncultured Gammaproteobacteria bacterium, Escherichia coli]; cephalexin + H2O <=> 7-aminodesacetoxycephalosporanic acid + D-phenylglycine [uncultured Gammaproteobacteria bacterium, Escherichia coli]; D-2-nitro-5-[(phenylacetyl)amino]benzoic acid + H2O <=> phenylacetic acid + 5-amino-2-nitrobenzoic acid [uncultured Gammaproteobacteria bacterium, Escherichia coli]; D-4-hydroxyphenylglycine amide + 6-aminopenicillanic acid <=> amoxicillin + NH3 [uncultured Gammaproteobacteria bacterium, Escherichia coli]; D-phenylglycine amide + 6-aminopenicillanic acid <=> ampicillin + NH3 [uncultured Gammaproteobacteria bacterium, Escherichia coli]; penicillin G + H2O <=> 6-aminopenicillanate + phenylacetic acid [uncultured Gammaproteobacteria bacterium, Escherichia coli]; phenylacetamide + 6-aminopenicillanic acid <=> ? [uncultured Gammaproteobacteria bacterium, Escherichia coli]
KM: 0.004 mM for 6-nitro-3-[(phenylacetyl)amino]benzoic acid (pH 7.0, 30°C) [uncultured Gammaproteobacteria bacterium]; 0.012 mM for penicillin G (pH 7.0, 30°C) [uncultured Gammaproteobacteria bacterium]; 0.013 mM for penicillin G (pH 7.0, 30°C) [Escherichia coli]; 0.015 mM for 2-nitro-5-[(phenylacetyl)amino]-benzoic acid (pH 7.0, 30°C) [Escherichia coli]; 0.027 mM for 4-Hydroxyphenylacetamide (pH 7.0, 30°C) [uncultured Gammaproteobacteria bacterium]; 0.03 mM for phenylacetamide (pH 7.0, 30°C) [uncultured Gammaproteobacteria bacterium]; 0.114 mM for 4-Hydroxyphenylacetamide (pH 7.0, 30°C) [Escherichia coli]; 0.156 mM for phenylacetamide (pH 7.0, 30°C) [Escherichia coli]; 0.284 mM for cefadroxil (pH 7.0, 30°C) [uncultured Gammaproteobacteria bacterium]; 0.399 mM for amoxicillin (pH 7.0, 30°C) [uncultured Gammaproteobacteria bacterium]; 0.575 mM for ampicillin (pH 7.0, 30°C) [uncultured Gammaproteobacteria bacterium]; 0.646 mM for cefadroxil (pH 7.0, 30°C) [Escherichia coli]; 0.646 mM for D-2-nitro-5-[(phenylacetyl)amino]benzoic acid (pH 7.0, 30°C) [uncultured Gammaproteobacteria bacterium]; 1.07 mM for amoxicillin (pH 7.0, 30°C) [Escherichia coli]; 1.3 mM for cephalexin (pH 7.0, 30°C) [uncultured Gammaproteobacteria bacterium]; 1.3 mM for D-2-nitro-5-[(phenylacetyl)amino]benzoic acid (pH 7.0, 30°C) [Escherichia coli]; 1.5 mM for cephalexin (pH 7.0, 30°C) [Escherichia coli]; 2.5 mM for ampicillin (pH 7.0, 30°C) [Escherichia coli]; 9.1 mM for D-4-hydroxyphenylglycine amide (pH 7.0, 30°C) [uncultured Gammaproteobacteria bacterium]; 12 mM for D-phenylglycine amide (pH 7.0, 30°C) [uncultured Gammaproteobacteria bacterium]; 12.2 mM for D-4-hydroxyphenylglycine amide (pH 7.0, 30°C) [Escherichia coli]; 30 mM for D-phenylglycine amide (pH 7.0, 30°C) [Escherichia coli]
kcat: 2-8 s-1 for D-4-hydroxyphenylglycine amide (pH 7.0, 30°C, analysis of complex kinetic parameters alpha, beta, gamma) [Escherichia coli]; 12 s-1 for D-2-nitro-5-[(phenylacetyl)amino]benzoic acid (pH 7.0, 30°C, analysis of complex kinetic parameters alpha, beta, gamma) [uncultured Gammaproteobacteria bacterium]; 13 s-1 for cefadroxil (pH 7.0, 30°C) [uncultured Gammaproteobacteria bacterium]; 14 s-1 for D-2-nitro-5-[(phenylacetyl)amino]benzoic acid (pH 7.0, 30°C, analysis of complex kinetic parameters alpha, beta, gamma) [Escherichia coli]; 15 s-1 for amoxicillin (pH 7.0, 30°C) [uncultured Gammaproteobacteria bacterium]; 16 s-1 for ampicillin (pH 7.0, 30°C) [uncultured Gammaproteobacteria bacterium]; 16 s-1 for D-4-hydroxyphenylglycine amide (pH 7.0, 30°C, analysis of complex kinetic parameters alpha, beta, gamma) [uncultured Gammaproteobacteria bacterium]; 17 s-1 for amoxicillin (pH 7.0, 30°C) [Escherichia coli]; 18 s-1 for 2-nitro-5-[(phenylacetyl)amino]-benzoic acid (pH 7.0, 30°C, analysis of complex kinetic parameters alpha, beta, gamma) [Escherichia coli]; 20 s-1 for cephalexin (pH 7.0, 30°C) [uncultured Gammaproteobacteria bacterium]; 23 s-1 for phenylacetamide (pH 7.0, 30°C, analysis of complex kinetic parameters alpha, beta, gamma) [uncultured Gammaproteobacteria bacterium]; 24 s-1 for 6-nitro-3-[(phenylacetyl)amino]benzoic acid (pH 7.0, 30°C, analysis of complex kinetic parameters alpha, beta, gamma) [uncultured Gammaproteobacteria bacterium]; 25 s-1 for penicillin G (pH 7.0, 30°C) [uncultured Gammaproteobacteria bacterium]; 25 s-1 for ampicillin (pH 7.0, 30°C) [Escherichia coli]; 25 s-1 for D-phenylglycine amide (pH 7.0, 30°C, analysis of complex kinetic parameters alpha, beta, gamma) [uncultured Gammaproteobacteria bacterium]; 29 s-1 for cephalexin (pH 7.0, 30°C) [Escherichia coli]; 29 s-1 for 4-Hydroxyphenylacetamide (pH 7.0, 30°C, analysis of complex kinetic parameters alpha, beta, gamma) [uncultured Gammaproteobacteria bacterium]; 32 s-1 for cefadroxil (pH 7.0, 30°C) [Escherichia coli]; 39 s-1 for penicillin G (pH 7.0, 30°C) [Escherichia coli]; 46 s-1 for phenylacetamide (pH 7.0, 30°C, analysis of complex kinetic parameters alpha, beta, gamma) [Escherichia coli]; 47 s-1 for 4-Hydroxyphenylacetamide (pH 7.0, 30°C, analysis of complex kinetic parameters alpha, beta, gamma) [Escherichia coli]; 57 s-1 for D-phenylglycine amide (pH 7.0, 30°C, analysis of complex kinetic parameters alpha, beta, gamma) [Escherichia coli]
Subunits: x * 25500, alpha-subunit, + x * 61900, beta-subunit, SDS-PAGE [uncultured Gammaproteobacteria bacterium]
Molecular weight: 25500 Da (x * 25500, alpha-subunit, + x * 61900, beta-subunit, SDS-PAGE) [uncultured Gammaproteobacteria bacterium]; 61900 Da (x * 25500, alpha-subunit, + x * 61900, beta-subunit, SDS-PAGE) [uncultured Gammaproteobacteria bacterium]
Storage: -20°C, enzyme may be defrosted several times without loss of activity [uncultured Gammaproteobacteria bacterium]